Organism: Homo sapiens
Source: UniProt family, family

Members (8):
1. RFX1, RFX2, RFX3, RFX4, RFX5, RFX6, RFX7, RFX8

Category: RFX